thromboxane A1 (cpd48026) in ModelSEED biochemistry

formula C20H33O5, charge -1, mass 353.478; SMILES CCCCC[C@H](O)/C=C/[C@H]1O[C@H]2C[C@H](O2)[C@@H]1CCCCCCC(=O)[O-]; InChIKey JLTYIMKEPQVVJO-YDOOMADZSA-M

MetaCyc CPD-26000

Formed in:
- prostaglandin H1 <=> thromboxane A1 (rxn60244)
Consumed in:
- H2O + thromboxane A1 <=> thromboxane B1 (rxn59481)